SAMHD1 negatively regulates IFN-I response during DNA damage repair
SAMHD1 Suppression of Antiviral Immune Responses. Shuliang Chen, et al. Trends Microbiol. ;27(3):254-267. PMC6377309, F4

(A). SAMHD1 regulates DNA damage response induced by DNA instability chemicals such as CPT, ETO, HU or ionizing radiation (IR). SAMH 1 co-localized with MRN after DNA damage induced by IR or CPT in cells. SAMHD1 interacts and recruits CtIP to DSB sites to facilitate DNA end resection in HR process. SAMHD1 inhibits DNA damage-induced innate immune response. (B). SAMHD1 prevents the release of ssDNA from stalled replication forks and inhibits activation of the cGAS-STING-IRF3 pathway, leading to block of IFN-I production. SAMHD1 forms foci at replication forks and interacts with nascent DNA. SAMHD1 binds RPA and CtIP to promote fork progression and resection. SAMHD1 acts with MRE11 and promotes its exonuclease activity to accelerate resection at forks and DSBs, resulting in degradation of nascent DNA at stalled replication forks. SAMHD1 activates the ATR-CHK1 checkpoint for the reboot of CPT-arrested forks. Mutation or loss of SAMHD1 increases the accumulation of ssDNA and activate the DNA sensor-dependent IFN pathway. ATR, ataxia telangiectasia and Rad3-related protein; CDK, cyclin-dependent kinase; CHK, ATM serine/threonine kinase; CPT, Camptothecin; CtIP, C-terminal binding protein 1 interacting protein; CycA, Cyclin A; ETO, etoposide; HR, homologous recombination; HU, hydroxyurea; IR, ionizing radiation; MRE11, double-strand break repair protein; MRN, a protein complex consisting of MRE11, Rad50 and Nbs1; RECQ1, ATP-dependent DNA helicase Q1; RPA, replication protein A.
